MNXR204687: reaction in the MetaNetX namespace

Reaction: D-erythrose 4-phosphate = L-erythrulose 1-phosphate
Mass and charge balanced.

The same reaction in each source database:
- VMH ERYTH4PDE: L-Erythrulose 1-phosphate => D-Erythrose 4-phosphate
